Richards2016 - Genome-scale metabolic reconstruction of Methanococcus maripaludis (iMR539) (BioModels BIOMD0000001099): Polyamine Metabnolism
Organism: Methanococcus maripaludis
1 reaction and 1 gene.

reaction | equation | compartment | EC | gene rule | PMID
rxn00858[c0]: Agmatine amidinohydrolase | H2O + Agmatine -> Putrescine + Urea | cytosol | 3.5.3.11 | MMP1585 | -